GNG5: innate immunity interactions
Curated in InnateDB. Organism: Homo sapiens.

- EGR1 interacts with GNG5 (physical association; GNG5 dna). chromatin immunoprecipitation assay, prostate cancer cell line, PMID 19032775